Proposed roles of LDs in P
Lipid Droplets Mediate Salt Stress Tolerance in Parachlorella kessleri. Zaizhi You, et al. Plant Physiol. 2019 Oct;181(2):510-526. PMC6776852, F7

Proposed roles of LDs in P. kessleri cells in response to salt stress. The light or dark green membranes imply variations of FA composition or surface of membrane. Different colors of LDs suggest diverse roles (yellow LDs are involved in membrane remodeling, orange LDs contain chlorophyll, purple LDs are related to cytoplasmic component recycling, and blue LDs harbor proteins for future use). The day 0 image depicts cells that were just transferred into 350 mm NaCl-containing TAP medium. The day 6 image depicts cells that were incubated in 350 mm NaCl-containing medium for 6 d. FAS II, Fatty acid synthesis pathway.
